CPD-17151 (cpd36771) in ModelSEED biochemistry

formula C21H37N2O9PRS, charge -2; SMILES *[NH2+][C@@H](COP(=O)([O-])OCC(C)(C)[C@@H](O)C(=O)NCCC(=O)NCCSC(=O)CC(=O)C(C)CC(C)CC)C(*)=O

Synonyms: a 4,6-dimethyl-3-oxooctanoyl-ACP; a 4,6-dimethyl-3-oxooctanoyl-[acp]

MetaCyc CPD-17151

Formed in:
- 2 S-Adenosyl-L-methionine + Acetyl-CoA + 4 H+ + 3 Malonyl-CoA + ACP + 4 NADH-P-OR-NOP <=> 2 H2O + 4 CoA + 3 CO2 + 2 S-Adenosyl-homocysteine + 4 NAD-P-OR-NOP + CPD-17151 (rxn46653)
Consumed in:
- ATP + L-Tyrosine + CPD-17151 <=> PPi + AMP + H+ + ACP + preaspyridone A (rxn44871)